ZNF384: pathway-derived functional interactions
Reactome functional interaction network. Organism: Homo sapiens.

- ZNF384 is acted on by [expression control] EGR1, ELF1, ELK4, GABPA.